Pathway figure: Metabolic pathway for the degradation of nitrobenzene by P
Paper: Purification, Characterization, and Sequence Analysis of  2-Aminomuconic 6-Semialdehyde Dehydrogenase  from Pseudomonas pseudoalcaligenes JS45. Zhongqi He, et al. J Bacteriol. 1998 Sep;180(17):4591-4595. PMC107472, F1

Caption: Metabolic pathway for the degradation of nitrobenzene by P. pseudoalcaligenes JS45 (, , ).
